Pathway figure: Known and newly proposed pathways for kaempferol’s effect on angiogenesis in ovarian cancer cells
Paper: Kaempferol inhibits VEGF expression and in vitro angiogenesis through a novel ERK-NFκB-cMyc-p21 pathway. Haitao Luo, et al. Food Chem. ;130(2):321-328. PMC3171974, F9
Candidate Homo sapiens genes, from OCR of the figure and alias matching: EPHB2, MAPK1, MAPK3, AKT1, AKT2, AKT3, NFKB1, RELA, RELB, REL, NFKB2, ESRRA, MYC, HIF1A, CDKN1A, TCEAL1, NSG1, H3P16, VEGFA, VEGFB, VEGFC, VEGFD, PGF
